RFX3 (regulatory factor X, 3 (influences HLA class II expression))
Signalling relations curated in SPIKE. Organism: Homo sapiens.

Interacts with: RFX6 (IP) [PMID 16189514]; RFX4 (IP) [PMID 16189514]; RFX2 (IP) [PMID 16189514]; TRAF2 (IP) [PMID 16189514, 16713569]